# Lysine regulon

Organism: Thermotoga petrophila RKU-1
Source: RegPrecise 3
Regulator type: RNA regulatory element
Size: 8 genes in 1 operons
Method: comparative genomics reconstruction; positions are relative to the first gene's start codon

Regulated operons:
Operon asd-dapF-dapA-dapB-dapD-lysC-lysA-dapL
  Element: GACCCGACGGAGGCG... at -266 (score 85.6)
  asd (Tpet_1269): Aspartate-semialdehyde dehydrogenase (EC 1.2.1.11)
  dapF (Tpet_1270): Diaminopimelate epimerase (EC 5.1.1.7)
  dapA (Tpet_1271): Dihydrodipicolinate synthase (EC 4.2.1.52)
  dapB (Tpet_1272): Dihydrodipicolinate reductase (EC 1.3.1.26)
  dapD (Tpet_1273): 2,3,4,5-tetrahydropyridine-2,6-dicarboxylate N-acetyltransferase (EC 2.3.1.89)
  lysC (Tpet_1274): Aspartokinase (EC 2.7.2.4)
  lysA (Tpet_1275): Diaminopimelate decarboxylase (EC 4.1.1.20)
  dapL (Tpet_1276): N-acetyl-L,L-diaminopimelate deacetylase (EC 3.5.1.47)

Biological process: Lysine biosynthesis
Effector: Lysine
Regulator family: RF00168
Regulog: Lysine - Thermotogales
